Data on one enzyme class from the literature (BRENDA) (part 3 of 4)
Reaction: ATP + 1-phosphatidyl-1D-myo-inositol 4-phosphate = ADP + 1-phosphatidyl-1D-myo-inositol 4,5-bisphosphate
Natural substrates and products in Rattus norvegicus: ATP + 1-phosphatidyl-1D-myo-inositol 4-phosphate -> ADP + 1-phosphatidyl-1D-myo-inositol 4,5-bisphosphate (the enzyme from liver membrane is possible regulated by a G-protein) [Urumow 1990]; ATP + 1-phosphatidyl-1D-myo-inositol 4-phosphate -> ADP + 1-phosphatidyl-1D-myo-inositol 4,5-bisphosphate (type I phosphatidylinositol 4-phosphate 5-kinase directly interacts with ADP-ribosylation factor 1 and is responsible for phosphatidylinositol 4,5-bisphosphate synthesis in the Golgi compartment) [Jones 2000]; ATP + 1-phosphatidyl-1D-myo-inositol 4-phosphate -> ADP + 1-phosphatidyl-1D-myo-inositol 4,5-bisphosphate (the enzyme form PIPKIgamma may cooperate with synaptojanin in the regulation of actin and synaptic vesicle traffic) [Wenk 2001]; ATP + 1-phosphatidyl-1D-myo-inositol 4-phosphate -> ADP + 1-phosphatidyl-1D-myo-inositol 4,5-bisphosphate (product: 1-phosphatidyl-1D-myo-inositol 4,5-bisphosphate has several important physiological functions, overview) [Kanaho 2003]; ARF6-dependent enzyme activation plays an important role in signal transduction of membrane ruffling formation through 1-phosphatidyl-1D-myo-inositol 4,5-bisphosphate [Kanaho 2003]; ATP + 1-phosphatidyl-1D-myo-inositol 4-phosphate -> ADP + 1-phosphatidyl-1D-myo-inositol 4,5-bisphosphate [Giudici 2004, Liu 2013]; splicing form a of the isozyme gamma is inactive, splicing form c is involved in maintenance of some neuronal cellular processes [Giudici 2004]
Substrates and products in Rattus norvegicus: ATP + 1-phosphatidyl-1D-myo-inositol 4-phosphate -> ADP + 1-phosphatidyl-1D-myo-inositol 4,5-bisphosphate [Cooper 1976, Kai 1968, Smith 1986, Lundberg 1987, Cochet 1986, Lundberg 1986, Urumow 1990, Van Dongen 1984, Jones 2000, Wenk 2001, Kanaho 2003, Powner 2005, Krauss 2006]; GTP + 1-phosphatidyl-1D-myo-inositol 4-phosphate -> GDP + 1-phosphatidyl-1D-myo-inositol 4,5-bisphosphate (50% of the activity with ATP) [Cochet 1986]
Cofactors in Rattus norvegicus: ATP [Kanaho 2003, Giudici 2004, Powner 2005, Krauss 2006]
Metals and ions in Rattus norvegicus: Co2+ (2 mM, activates) [Cooper 1976]; Fe2+ (2 mM, slight inhibition) [Cooper 1976]; Mg2+ (activates) [Cooper 1976, Kai 1968]; Mg2+ (2 mM, dependent on) [Cooper 1976]; Mn2+ (2 mM, activates) [Cooper 1976]; Zn2+ (2 mM, slight inhibition) [Cooper 1976]; Ca2+ (activates to a smaller extent than Mg2+) [Kai 1968, Urumow 1990]; Co2+ (activates to a smaller extent than Mg2+) [Kai 1968]; Mn2+ (activates to a smaller extent than Mg2+) [Kai 1968, Urumow 1990]; Mg2+ (required, optimal concentration is 20-30 mM) [Cochet 1986]; Mg2+ (maximal activity at 10 mM MgCl2) [Lundberg 1986]; Mg2+ (required, Km: 10 mM) [Urumow 1990]; Mg2+ (required, optimal stimulation between 10-30 mM) [Van Dongen 1984]; Mg2+ [Kanaho 2003]; KCl (at 80 mM) [Giudici 2004]; MgCl2 (at 10 mM) [Giudici 2004]
Activators (+) in Rattus norvegicus: Acetylcholine (0.01 mM or 0.1 mM, each in presence of 0.1 mM eserine, stimulates the enzyme in homogenates by 30-40%) [Kai 1968]; spermine (1 mM, 3fold stimulation. Stimulation decreases to half at physiological ionic strength and is not affected appreciably by variations in the concentration of ATP and MgCl2) [Lundberg 1987]; spermine (strong activation in presence of micromolar concentrations, at 2 mM Mg2+ optimal spermine concentration is 0.1-0.2 mM spermine) [Cochet 1986]; myelin basic protein (enhances activity when phosphatidylinositol 4-phosphate/phosphatidylethanolamine vesicles are used as substrate) [Lundberg 1986]; spermidine (enhances activity) [Lundberg 1986]; spermine (enhances activity severalfold. Causes a shift in the MgCl2 saturation curve from sigmoidal to hyperbolic, lowering the Mg2+ concentration required for optimum kinase activity to the physiological range. 0.6 mM, 4fold increase of phosphorylation activity in phosphatidylinositol/phosphatidylethanolamine vesicles) [Lundberg 1986]; small G proteins ARF (ARF activation absolutely requires the presence of phosphatidic acid, which cannot be substituted by phosphatidylserine, phosphatidylethanolamine, or lysophosphatidic acid, but by competitive phosphatidylcholine) [Kanaho 2003]; lipid phosphatidate (0.1 mM) [Powner 2005]; AP-2mu-endocytic cargo complex (clathrin adaptor complex, leads to a potent stimulation of PIPK activity) [Krauss 2006]
Inhibitors (-) in Rattus norvegicus: ATP (above 4 mM) [Cooper 1976]; cetyltrimethylammonium bromide [Cooper 1976]; Cutsum [Cooper 1976]; EDTA (slight inhibition between 0.5-5 mM) [Cooper 1976]; sodium deoxycholate [Cooper 1976]; Triton X-100 [Cooper 1976]; 1-phosphatidyl-1D-myo-inositol 4,5-bisphosphate (product inhibition) [Kai 1968]; Ca2+ (inhibits in presence of optimal Mg2+ concentrations) [Kai 1968]; cysteine (1 mM, 49% inhibition) [Kai 1968]; GSSG (0.1 mM, 17% inhibition) [Kai 1968]; NEM (1 mM, 26% inhibition) [Kai 1968]; PCMB (0.1 mM, complete inhibition) [Kai 1968]; Triton X-100 (0.5-3.0% w/v, 40% inhibition) [Kai 1968]; 1-phosphatidyl-1D-myo-inositol 4,5-bisphosphate [Smith 1986, Lundberg 1986]; heparin (IC50: 0.002 mg/ml, competitive towards 1-phosphatidyl-1D-myo-inositol 4-phosphate) [Cochet 1986]; quercetin (IC50: 0.0002 mM, competitive towards ATP or GTP) [Cochet 1986]; ADP [Urumow 1990]; quercetin [Urumow 1990]
Ki in Rattus norvegicus: 0.035 mM for quercetin (pH 7.5, 25°C) [Urumow 1990]
KM in Rattus norvegicus: 0.25 mM for 1-phosphatidyl-1D-myo-inositol 4-phosphate (pH 7.4, 37°C) [Kai 1968]; Km-value for 1-phosphatidyl-1D-myo-inositol 4-phosphate is 0.0033 mg/ml [Cochet 1986]; 0.025 mM for ATP (pH 7.5, 22°C) [Cochet 1986]; 0.133 mM for GTP (pH 7.5, 22°C) [Cochet 1986]; 0.01 mM for 1-phosphatidyl-1D-myo-inositol 4-phosphate (pH 7.5, 25°C) [Urumow 1990]; 0.065 mM for ATP (pH 7.5, 25°C) [Urumow 1990]
Specific activity in Rattus norvegicus: 1 µmol/min/mg [Cochet 1986]; 1.021 µmol/min/mg [Urumow 1990]; 0.0057 µmol/min/mg [Van Dongen 1984]
Function in Rattus norvegicus: physiological function (enzyme PIP5Kalpha acts as a negative regulator of nerve growth factor-induced neurite outgrowth by inhibiting phosphatidylinositol 3-kinase/Akt signaling pathway in PC-12 cells) [Liu 2013]
Localisation in Rattus norvegicus: Golgi apparatus [Cooper 1976, Jones 2000]; soluble [Smith 1986]; plasma membrane [Lundberg 1987, Urumow 1990]; cytosol [Lundberg 1986, Van Dongen 1984, Wenk 2001, Kanaho 2003]; membrane [Van Dongen 1984]; plasma membrane (translocation to the plasma membrane of isozyme alpha is dependent on ARF6 and EGF) [Kanaho 2003]; plasma membrane (phosphatidylinositol 4-phosphate 5-kinase Igamma_v6 splice variant) [Xia 2011]
Source tissue in Rattus norvegicus: kidney (cortex) [Cooper 1976]; renal cortex [Cooper 1976]; brain [Kai 1968, Smith 1986, Cochet 1986, Lundberg 1986, Van Dongen 1984, Wenk 2001, Giudici 2004, Krauss 2006]; liver [Lundberg 1987, Urumow 1990, Jones 2000]; cerebellum (granule cells) [Giudici 2004]; hippocampus (dentate gyrus, pyramidal cells) [Giudici 2004]; neuron (in the pyramidal cells of the hippocampus and of the cerebral cortex, splicing form c of isozyme gamma is neuronal-specific) [Giudici 2004]; RBL-2H3 cell [Powner 2005]; fibroblast [Krauss 2006]; brain (phosphatidylinositol 4-phosphate 5-kinase Igamma_v6 is not a major brain variant) [Xia 2011]; PIP5KIgamma_v6 tissue expression pattern, overview [Xia 2011]; pituitary gland (phosphatidylinositol 4-phosphate 5-kinase Igamma_v6 splice variant) [Xia 2011]; PC-12 cell [Liu 2013]; pheochromocytoma cell [Liu 2013]
Variants in Rattus norvegicus: D316K (site-directed mutagenesis, overexpression of the catalytically inactive construct of isozyme gamma splicing form c in rat cerebellar granule cells causes progressive loss of their neuronal processes, not observed with expression of isozyme gamma splicing form a) [Giudici 2004]; K188A (site-directed mutagenesis, overexpression of the catalytically inactive construct of isozyme gamma splicing form c in rat cerebellar granule cells causes progressive loss of their neuronal processes, not observed with expression of isozyme gamma splicing form a) [Giudici 2004]
Subunits in Rattus norvegicus: x * 45000, SDS-PAGE [Van Dongen 1984]; the enzyme possesses a central socalled kinase core domain containing the activation loop which is responsible for substrate specificity and subcellular targeting of the enzyme [Kanaho 2003]; x * 75600, isozyme splicing form c, SDS-PAGE [Giudici 2004]
Molecular weight in Rattus norvegicus: 45000 Da (x * 45000, SDS-PAGE) [Van Dongen 1984]; 75600 Da (x * 75600, isozyme splicing form c, SDS-PAGE) [Giudici 2004]
pH optimum in Rattus norvegicus: 6.5 [Cooper 1976]; 7.3 [Kai 1968, Lundberg 1986]; 7.4 (assay at) [Giudici 2004]
pH range in Rattus norvegicus: 5-8 (pH 5.0: about 65% of maximal activity, pH 8.0: about 75% of maximal activity) [Cooper 1976]; 6.1-7.9 (pH 6.1: about 85% of maximal activity, pH 7.9: about 85% of maximal activity) [Kai 1968]
Temperature optimum in Rattus norvegicus: 30 °C (assay at) [Giudici 2004]
pI in Rattus norvegicus: 5.8 (isoelectric focusing) [Van Dongen 1984]
Storage in Rattus norvegicus: -80°C, stable for at least 3 months [Cochet 1986]
Cloning in Rattus norvegicus: identification of splicing form c of type I phosphatidylinositol 4-phosphate 5-kinase isoform gamma possessing additional 26 amino acids at the C-terminus from a hippocampus library, DNA and amino acid sequence determination and analysis, overvexpression of the catalytically inactive mutants D316K and K188A of isozyme gamma splicing form c in rat cerebellar granule cells, expression of isozyme gamma splicing form a, expression of wild-type and FLAG-tagged isozyme gamma splicing form c in COS-7 cells [Giudici 2004]; cloning of splice variant phosphatidylinositol 4-phosphate 5-kinase Igamma_v6 from hippocampus, expression in COS-7 cells [Xia 2011]
Purification in Rattus norvegicus: partial [Cochet 1986]; wild-type and mutant isozyme gamma, partially by immunoprecipitation and protein G affinity chromatography [Giudici 2004]
Natural substrates and products in Arabidopsis thaliana: ATP + 1-phosphatidyl-1D-myo-inositol 4-phosphate -> ADP + 1-phosphatidyl-1D-myo-inositol 4,5-bisphosphate (enzyme is induced by water stress and abscisic acid. The enzyme is involved in water-stress signal transduction) [Mikami 1998]; ATP + 1-phosphatidyl-1D-myo-inositol 4-phosphate -> ADP + 1-phosphatidyl-1D-myo-inositol 4,5-bisphosphate [Perera 2005, Wada 2015, Ugalde 2016, Gerth 2017]; ATP + 1-phosphatidyl-1D-myo-inositol 4-phosphate <=> ADP + 1-phosphatidyl-1D-myo-inositol-4,5-bisphosphate (product: PIP5K3 is involved in localizing 1-phosphatidyl-1D-myo-inositol-4,5-bisphosphate to the elongating root hair apex and is a key regulator of the machinery that initiates and promotes root hair tip growth.) [Kusano 2008]; GST-PIP5K3 produces 1-phosphatidyl-1D-myo-inositol 4,5 by phosphorylating 1-phosphatidyl-1D-myo-inositol 4-phosphate, both the natural and synthetic forms. Its also phosphorylates 1-phosphatidyl-1D-myo-inositol 5-phosphate, but less efficiently. PIP5K3 catalyzes the synthesis of 1-phosphatidyl-1D-myo-inositol 4,5 preferentially from 1-phosphatidyl-1D-myo-inositol 4-phosphate in vitro. [Kusano 2008]; PIP5K3 may function as a downstream effector of rho-related GTPases of plants (ROPs) in regulatory mechanisms, not only for the planar polarity of bulge initiation but also for the promotion of root hair tip growth. [Kusano 2008]; Reduced expression of functional PIP5K3 is responsible for the short-root hair phenotype. Inducible overexpression of PIP5K3 enhanced root hair elongation and increased the rate of 1-phosphatidyl-1D-myo-inositol-4,5-bisphosphate [Kusano 2008]
Substrates and products in Arabidopsis thaliana: ATP + 1-phosphatidyl-1D-myo-inositol 4-phosphate -> ADP + 1-phosphatidyl-1D-myo-inositol 4,5-bisphosphate [Mikami 1998, Lou 2007, Stenzel 2008]
Cofactors in Arabidopsis thaliana: ATP [Perera 2005, Lou 2007, Kusano 2008]
Metals and ions in Arabidopsis thaliana: Mg2+ [Perera 2005]; K+ (70 mM in the activity assay) [Kusano 2008]; Mg2+ (10 mM in the activity assay) [Kusano 2008]
Activators (+) in Arabidopsis thaliana: enzyme form 10 is insensitive to phosphatidic acid [Perera 2005]; phosphatidic acid (activates enzyme form 1 by 2.1fold) [Perera 2005]
KM in Arabidopsis thaliana: 0.065 mM for 1-phosphatidyl-1D-myo-inositol 4-phosphate (recombinant enzyme form 10) [Perera 2005]; 0.6 mM for 1-phosphatidyl-1D-myo-inositol 4-phosphate (recombinant enzyme form 1) [Perera 2005]
Specific activity in Arabidopsis thaliana: enzyme form 10 shows 10fold lower activity than enzyme form 1 in recombinant Sf9 cells, overview [Perera 2005]
Function in Arabidopsis thaliana: malfunction (enzyme mutants exhibit shorter root hairs than the wild type and remained responsive to phosphate deficiency in root hair elongation) [Wada 2015]; physiological function (isoform PIP5K3 and PIP5K4 are redundantly required for the root hair elongation response at young seedling stages) [Wada 2015]; malfunction (the loss of function of isoforms PIP5K1 and PIP5K2 produces defects on vacuoles and exine wall in pollen grains) [Ugalde 2016]; physiological function (phosphatidylinositol 4-phosphate 5-kinases 1 and 2 are involved in the regulation of vacuole morphology during Arabidopsis thaliana pollen development. Both isoforms are involved in protein trafficking to the vacuole in root tip epidermal cells) [Ugalde 2016]; metabolism (isoform PIP5K2 interacts physically with alpha-importin isoforms IMPalpha6 and IMPalpha9) [Gerth 2017]
Expression in Arabidopsis thaliana: up-regulated (the enzyme transcript levels increase in response to auxin and indole 3-acetic acid) [Ugalde 2016]
Localisation in Arabidopsis thaliana: cytosol [Lou 2007]; membrane [Lou 2007]; nucleus [Lou 2007, Gerth 2017]; cytoplasmic space of elongating root hair apices [Kusano 2008]; plasma membrane [Kusano 2008, Gerth 2017]
Source tissue in Arabidopsis thaliana: flower (enzyme form 10, most abundant in) [Perera 2005]; inflorescence stalk (enzyme form 10, most abundant in) [Perera 2005]; tissue distribution [Perera 2005]; tissue distribution, enzyme form 1 is present in all tissues [Perera 2005]; flower [Lou 2007]; leaf [Lou 2007]; root [Lou 2007]; shoot [Lou 2007]; silique [Lou 2007]; stem [Lou 2007]; cell culture (Escherichia coli BL21 cell is used for cloning and expression) [Kusano 2008]; root hair (t-DNA insertion mutations that reduces the expression of PIP5K3 cause shorter root hairs than in the wild type. Overexpression causes longer root hairs and multiple protruding sites on a single trichoblast.) [Kusano 2008]; epidermal cell [Stenzel 2008]; root (root cortex) [Stenzel 2008]; root hair (enzyme localizes to the periphery of the apical region of root hair cells) [Stenzel 2008]; hairy root [Wada 2015]; seedling [Wada 2015]; plant epidermal cell (of root tip) [Ugalde 2016]; pollen [Ugalde 2016]; root tip [Ugalde 2016]; root apical meristem [Gerth 2017]
Variants in Arabidopsis thaliana: T-DNA insertion mutant pip5k9-d shows enhanced PIP5K9 transcript levels [Lou 2007]; mutant plants homozygous for T-DNA-disrupted PIP5K3 alleles are compromised in root hair formation. Root hair-specific PIP5K3 overexpression results in root hair deformation and loss of cell polarity with increasing accumulation of PIP5K3 transcript. An N-terminal domain containing membrane occupation and recognition nexus repeats, which is not required for catalytic activity, is essential for the establishment of root hair growth. Transient heterologous expression of full-length PIP5K3 in Nicotiana tabacum pollen tubes increases plasma membrane association of a phosphatidylinositol 4,5-bisphoshate-specific reporter [Stenzel 2008]
Subunits in Arabidopsis thaliana: x * 130000, maltose binding protein-tagged enzyme, SDS-PAGE [Gerth 2017]
pH optimum in Arabidopsis thaliana: 7.5 (asay at) [Kusano 2008]
Cloning in Arabidopsis thaliana: expression in Escherichia coli [Mikami 1998]; expression of enzyme form 1 as GST-fusion protein in Escherichia coli, expression of His-tagged enzyme form 1 in Spodoptera frugiperda Sf9 cells via baculovirus infection system [Perera 2005]; expression of enzyme form 10 as GST-fusion protein in Escherichia coli, expression of His-tagged enzyme form 10 in Spodoptera frugiperda Sf9 cells via baculovirus infection system [Perera 2005]; expressed in Nicotiana tabacum [Lou 2007]; a yellow fluorescent (YFP) und GUS fusion PIP5K3 protein is expressed in Escherichia coli cells and transformed in Arabidopsis thaliana to produce trangenic plants. Overexpression and mutant is investigated. [Kusano 2008]; expressed in Escherichia coli strain Rosetta2 cells and Allium cepa epidermis cells [Gerth 2017]
Purification in Arabidopsis thaliana: recombinant GST-fusion protein from Escherichia coli in presence of Triton X-100 and PtdOH [Perera 2005]; Partial purification from Escherichia coli culture cells. The cells are suspended in PBS buffer, sonicated on ice, and centrifuged. Supernatant is mixed with glutathione-Sepharose 4B and incubated at 48°C for 2 h. The Sepharose beads are collected and washed with an excess volume of PBS. [Kusano 2008]
Natural substrates and products in Bos taurus: ATP + 1-phosphatidyl-1D-myo-inositol 4-phosphate -> ADP + 1-phosphatidyl-1D-myo-inositol 4,5-bisphosphate (the enzyme may be under control of phosphatidic acid level in membranes) [Moritz 1992b]; ATP + 1-phosphatidyl-1D-myo-inositol 4-phosphate -> ADP + 1-phosphatidyl-1D-myo-inositol 4,5-bisphosphate (the product 1-phosphatidyl-1D-myo-inositol 4,5-bisphosphate is a key precursor in phosphoinositide signaling that also regulates some proteins and cellular processes directly) [Loijens 1996]; ATP + 1-phosphatidyl-1D-myo-inositol 4-phosphate -> ADP + 1-phosphatidyl-1D-myo-inositol 4,5-bisphosphate (product: 1-phosphatidyl-1D-myo-inositol 4,5-bisphosphate has several important physiologic functions, overview) [Kanaho 2003]; ARF6-dependent enzyme activation plays an important role in signal transduction of membrane ruffling formation through 1-phosphatidyl-1D-myo-inositol 4,5-bisphosphate [Kanaho 2003]
Substrates and products in Bos taurus: ATP + 1-phosphatidyl-1D-myo-inositol 4-phosphate -> ADP + 1-phosphatidyl-1D-myo-inositol 4,5-bisphosphate [Moritz 1992a, Moritz 1990, Van Rooijen 1985, Husebye 1989, Moritz 1992b, Loijens 1996, Kanaho 2003]
Cofactors in Bos taurus: ATP [Kanaho 2003]
Metals and ions in Bos taurus: Co2+ (stimulates) [Husebye 1989]; Mg2+ (stimulates) [Husebye 1989]; Mg2+ [Kanaho 2003]
Activators (+) in Bos taurus: phosphatidic acid (stimulates in a concentration-dependent manner up to 20fold when an equal molar ratio of phosphatidic acid to phosphatidylinositol 4-phosphate is attained) [Moritz 1992b]; small G proteins [Kanaho 2003]
Inhibitors (-) in Bos taurus: 1-phosphatidyl-1D-myo-inositol 4,5-bisphosphate (50% inhibition at equimolar concentrations of product and substrate) [Van Rooijen 1985]; ADP [Husebye 1989]; Ca2+ (free Ca2+, IC50: about 0.0001 mM) [Husebye 1989]; Trifluoperazine (IC50: about 0.015 mM) [Husebye 1989]; GTPgammaS shows poor or no activation of the brain cytosol enzyme but acts synergistically with phosphatidic acid [Kanaho 2003]; phosphatidic acid (2-3fold activation of the brain cytosol enzyme, 30fold enhancement of the activation by GTPgammaS, even higher activation by addition of recombinant mouse isozyme alpha) [Kanaho 2003]; small G proteins ARF (ARF activation absolutely requires the presence of phosphatidic acid, which cannot be substituted by phosphatidylserine, phosphatidylethanolamine, or lysophophatidic acid, but by competitive phosphatidylcholine, proteins ARF1 and ARF3, from brain cytosol, purification and identification, the 21 kDa G-proteins are activated by GTPgammaS, not by GDP, and activate themselves the PI(4)P 5-kinase) [Kanaho 2003]
IC50 in Bos taurus: 0.0001 mM for Ca2+ (free Ca2+, IC50: about 0.0001 mM) [Husebye 1989]; 0.015 mM for Trifluoperazine (IC50: about 0.015 mM) [Husebye 1989]
KM in Bos taurus: 0.005 mM for 1-phosphatidyl-1D-myo-inositol 4-phosphate [Moritz 1992a]; 0.019 mM for ATP [Moritz 1992a]; 0.129 mM for ATP (pH 7.0, 25°C) [Husebye 1989]; 0.129 mM for ATP (ATP in form of MgATP2-) [Husebye 1989]; 0.13 mM for ATP (pH 7, 25°C, at 5 mM Mg2+) [Husebye 1989]; 0.13 mM for ATP (ATP in form of MgATP2-) [Husebye 1989]
Specific activity in Bos taurus: 0.171 µmol/min/mg [Moritz 1992a]; 0.085 µmol/min/mg [Moritz 1990]
Localisation in Bos taurus: membrane [Moritz 1992a, Moritz 1990, Moritz 1992b, Loijens 1996]; soluble [Husebye 1989]; plasma membrane (synaptosomal plasma membrane) [Moritz 1992b]; cytosol [Kanaho 2003]; Golgi apparatus (ARF recruits brain cytosol enzyme from the cytosol to the Golgi complex in an in vitro system) [Kanaho 2003]
Source tissue in Bos taurus: brain [Moritz 1992a, Moritz 1990, Moritz 1992b, Kanaho 2003]; retina [Van Rooijen 1985]; adrenal medulla [Husebye 1989]; brain (moderate expression of PIP5KIbeta, low expression of PIP5KIalpha) [Loijens 1996]; erythrocyte [Loijens 1996]; heart (high expression of PIP5KIbeta and PIP5KIalpha) [Loijens 1996]; kidney (high expression of PIP5KIbeta) [Loijens 1996]; liver (low expression of PIP5KIalpha) [Loijens 1996]; lung (low expression of PIP5KIalpha) [Loijens 1996]; pancreas (moderate expression of PIP5KIbeta, high expression of PIP5KIalpha) [Loijens 1996]; placenta (high expression of PIP5KIbeta) [Loijens 1996]
Subunits in Bos taurus: x * 110000, SDS-PAGE [Moritz 1990]; the enzyme possesses a central socalled kinase core domain containing the activation loop which is responsible for substrate specificity and subcellular targeting of the enzyme [Kanaho 2003]
Molecular weight in Bos taurus: 110000 Da (x * 110000, SDS-PAGE) [Moritz 1990]
pH optimum in Bos taurus: 7.2 [Husebye 1989]
pH range in Bos taurus: 6.5-8.5 (pH 6.5: about 35% of maximal activity, pH 8.5: about 60% of maximal activity) [Husebye 1989]
Stability in Bos taurus: sucrose and PEG 20000 in the assay medium are required to stabilize the enzyme during phosphorylation reaction [Moritz 1992a]
Storage in Bos taurus: -20°C, 50 MM Tris-HCl, pH 8.0, 1 mM EDTA, 0.25 M sucrose, 0.3% v/v 2-mercaptoethanol, 0.1% Triton X-100, 0.1% PEG 20000, 0.05 mM ATP, 0.1 mM PMSF, stable for several months [Moritz 1992a]
Cloning in Bos taurus: enzyme form PIP5KIalpha [Loijens 1996]

Enzyme: EC 2.7.1.68: 1-phosphatidylinositol-4-phosphate 5-kinase.
Protein in Rattus norvegicus: studied in [Cooper 1976, Kai 1968, Smith 1986, Lundberg 1987, Cochet 1986, Lundberg 1986, Urumow 1990, Van Dongen 1984, Jones 2000, Wenk 2001, Powner 2005, Krauss 2006, Xia 2011, Liu 2013]; 3 isozymes alpha, beta, and gamma [Kanaho 2003]; type I phosphatidylinositol 4-phosphate 5-kinase isozyme gamma, 3 splicing forms a-c [Giudici 2004]
Names used in Rattus norvegicus: PI(4)P 5-kinase [Kanaho 2003]; phosphatidylinositol 4-phosphate 5-kinase [Giudici 2004, Krauss 2006]; PIPkin [Giudici 2004]; phosphatidylinositol 4-phosphate 5-kinase Igamma b [Powner 2005]; PIPkin Igammab [Powner 2005]; phosphatidylinositol kinase type I [Krauss 2006]; PIPK [Krauss 2006]; phosphatidylinositol 4-phosphate 5-kinase Igamma_v6 [Xia 2011]; PIP5KIgamma_v6 [Xia 2011]; phosphatidylinositol 4-phosphate 5-kinase alpha [Liu 2013]; PIP5Kalpha [Liu 2013]
Protein in Arabidopsis thaliana: studied in [Mikami 1998, Wada 2015]; PIP5K1 (Q56YP2), PIP5K10 (Q9LMN1) (PIP5K1 (Q56YP2): enzyme form 1; enzyme form 1; PIP5K10 (Q9LMN1): enzyme form 10; enzyme form 10) [Perera 2005]; PIP5K9 (Q8L850) [Lou 2007]; PIP5K3 (O48709) (Used Arabidopsis thaliana lines are in the Columbia background, and Columbia is used as the wild type.) [Kusano 2008]; type B enzyme, isoform PIP5K3 [Stenzel 2008]; ecotype Col-0 [Ugalde 2016, Gerth 2017]
Names used in Arabidopsis thaliana: phosphatidylinositol phosphate 5-kinase 1 belongs to the subfamily B [Perera 2005]; phosphatidylinositol phosphate 5-kinase 10 belongs to the subfamily A [Perera 2005]; phosphatidylinositol phosphate 5-kinase 1 [Perera 2005]; phosphatidylinositol phosphate 5-kinase 10 [Perera 2005]; PIPK1 [Perera 2005]; PIPK10 [Perera 2005]; PtdInsP [Perera 2005]; phosphatidylinositol monophosphate 5-kinase [Lou 2007]; PIP5K9 [Lou 2007]; phosphatidylinositol 4-phosphate 5-kinase [Kusano 2008, Ugalde 2016]; phosphatidylinositol phosphate 5-kinase [Kusano 2008, Wada 2015]; PIP5K (Arabidopsis genome contains 11 genes encoding proteins with significant sequence similarity to animal PIP5Ks. These are classified into two subfamilies: subfamily A proteins (PIP5K10 and PIP5K11) consist of dimerization and catalytic domains similar to those in the animal enzymes, while subfamily B proteins (PIP5K1 to PIP5K9) have an additional domain containing a repeat of the membrane occupation and recognition nexus motif at the N-terminus.) [Kusano 2008]; PIP5K3 (PIP5K3 encodes the enzyme activity producing PtdIns(4,5)P2.) [Kusano 2008]; type I PtdInsP kinase [Kusano 2008]; PIP5K [Wada 2015]; PIP5K1 (isoform) [Ugalde 2016]; PIP5K2 (isoform) [Ugalde 2016]; phosphatidylinositol 4-phosphate 5-kinase 2 [Gerth 2017]; PI4P 5-kinase [Gerth 2017]; PIP5K2 [Gerth 2017]
Protein in Bos taurus: studied in [Moritz 1992a, Moritz 1990, Van Rooijen 1985, Husebye 1989, Moritz 1992b, Loijens 1996, Kanaho 2003]
Names used in Bos taurus: PI(4)P 5-kinase [Kanaho 2003]

References:
[Moritz 1992a] Moritz, A.; Westerman, J.; De Graan, P.N.E.; Wirtz, K.W.A. Phosphatidylinositol 4-kinase and phosphatidylinositol-4-phosphate 5-kinase from bovine brain membranes (1992), Methods Enzymol., 209, 202-211.
[Cooper 1976] Cooper, P.H.; Hawthorne, J.N. Phosphatidylinositol kinase and diphosphoinositide kinase of rat kidney cortex: properties and subcellular localization (1976), Biochem. J., 160, 97-105.
[Kai 1968] Kai, M.; Salway, J.G.; Hawthorne, J.N. The diphosphoinositide kinase of rat brain (1968), Biochem. J., 106, 791-801.
[Moritz 1990] Moritz, A.; De Graan, P.N.E.; Ekhart, P.F.; Gispen, W.H.; Wirtz, K.W.A. Purification of a phosphatidylinositol 4-phosphate kinase from bovine brain membranes (1990), J. Neurochem., 54, 351-354.
[Smith 1986] Smith, P.M.; Wreggett, K.A.; Irvine, R.F. The phosphatidylinositol 4-phosphate kinase of rat brain and human platelets (1986), Biochem. Soc. Trans., 14, 1145-1146.
[Van Rooijen 1985] Van Rooijen, L.A.A.; Rossowska, M.; Bazan, N.G. Inhibition of phosphatidylinositol-4-phosphate kinase by its product phosphatidylinositol-4,5-bisphosphate (1985), Biochem. Biophys. Res. Commun., 126, 150-155.
[Lundberg 1987] Lundberg, G.A.; Sundler, R.; Jergil, B. Activation of phosphatidylinositol-4-phosphate kinase in rat liver plasma membranes by polyamines (1987), Biochim. Biophys. Acta, 922, 1-7.
[Cochet 1986] Cochet, C.; Chambaz, E.M. Catalytic properties of a purified phosphatidylinositol-4-phosphate kinase from rat brain (1986), Biochem. J., 237, 25-31.
[Lundberg 1986] Lundberg, G.A.; Jergil, B.; Sundler, R. Phosphatidylinositol-4-phosphate kinase from rat brain. Activation by polyamines and inhibition by phosphatidylinositol 4,5-bisphosphate (1986), Eur. J. Biochem., 161, 257-262.
[Urumow 1990] Urumow, T.; Wieland, O.H. Purification and partial characterization of phosphatidylinositol-4-phosphate kinase from rat liver plasma membranes. Further evidence for a stimulatory G-protein (1990), Biochim. Biophys. Acta, 1052, 152-158.
[Husebye 1989] Husebye, E.S.; Flatmark, T. Purification and kinetic properties of a soluble phosphatidylinositol-4-phosphate kinase of the bovine adrenal medulla with emphasis on its inhibition by calcium ions (1989), Biochim. Biophys. Acta, 1010, 250-257.
[Van Dongen 1984] Van Dongen, C.J.; Zwiers, H.; Gispen, W.H. Purification and partial characterization of the phosphatidylinositol 4-phosphate kinase from rat brain (1984), Biochem. J., 223, 197-203.
[Moritz 1992b] Moritz, A.; De Graan, P.N.E.; Gispen, W.H.; Wirtz, K.W.A. Phosphatidic acid is a specific activator of phosphatidylinositol-4-phosphate kinase (1992), J. Biol. Chem., 267, 7207-7210.
[Loijens 1996] Loijens, J.C.; Anderson, R.A. Type I phosphatidylinositol-4-phosphate 5-kinases are distinct members of this novel lipid kinase family (1996), J. Biol. Chem., 271, 32937-32943.
[Mikami 1998] Mikami, K.; Katagiri, T.; Iuchi, S.; Yamaguchi-Shinozaki, K.; Shinozaki, K. A gene encoding phosphatidylinositol-4-phosphate 5-kinase is induced by water stress and abscisic acid in Arabidopsis thaliana (1998), Plant J., 15, 563-568.
[Jones 2000] Jones, D.H.; Morris, J.B.; Morgan, C.P.; Kondo, H.; Irvine, R.F.; Cockcroft, S. Type I phosphatidylinositol 4-phosphate 5-kinase directly interacts with ADP-ribosylation factor 1 and is responsible for phosphatidylinositol 4,5-bisphosphate synthesis in the golgi compartment (2000), J. Biol. Chem., 275, 13962-13966.
[Wenk 2001] Wenk, M.R.; Pellegrini, L.; Klenchin, V.A.; Di Paolo, G.; Chang, S.; Daniell, L.; Arioka, M.; Martin, T.F.; De Camilli, P. PIP kinase Ig is the major PI(4,5)P2 synthesizing enzyme at the synapse (2001), Neuron, 32, 79-88.
[Kanaho 2003] Kanaho, Y.; Miyazaki, H.; Yamazaki, M. Activation of PI(4)P 5-kinase by small G proteins (2003), Adv. Enzyme Regul., 43, 107-119.
[Giudici 2004] Giudici, M.L.; Emson, P.C.; Irvine, R.F. A novel neuronal-specific splice variant of Type I phosphatidylinositol 4-phosphate 5-kinase isoform gamma (2004), Biochem. J., 379, 489-496.
[Perera 2005] Perera, I.Y.; Davis, A.J.; Galanopoulou, D.; Im, Y.J.; Boss, W.F. Characterization and comparative analysis of Arabidopsis phosphatidylinositol phosphate 5-kinase 10 reveals differences in Arabidopsis and human phosphatidylinositol phosphate kinases (2005), FEBS Lett., 579, 3427-3432.
[Powner 2005] Powner, D.J.; Payne, R.M.; Pettitt, T.R.; Giudici, M.L.; Irvine, R.F.; Wakelam, M.J. Phospholipase D2 stimulates integrin-mediated adhesion via phosphatidylinositol 4-phosphate 5-kinase Igamma b (2005), J. Cell Sci., 118, 2975-2986.
[Lou 2007] Lou, Y.; Gou, J.Y.; Xue, H.W. PIP5K9, an Arabidopsis phosphatidylinositol monophosphate kinase, interacts with a cytosolic invertase to negatively regulate sugar-mediated root growth (2007), Plant Cell, 19, 163-181.
[Krauss 2006] Krauss, M.; Kukhtina, V.; Pechstein, A.; Haucke, V. Stimulation of phosphatidylinositol kinase type I-mediated phosphatidylinositol (4,5)-bisphosphate synthesis by AP-2mu-cargo complexes (2006), Proc. Natl. Acad. Sci. USA, 103, 11934-11939.
[Kusano 2008] Kusano, H.; Testerink, C.; Vermeer, J.E.; Tsuge, T.; Shimada, H.; Oka, A.; Munnik, T.; Aoyama, T. The arabidopsis phosphatidylinositol phosphate 5-kinase PIP5K3 is a key regulator of root hair tip growth (2008), Plant Cell, 20, 367-380.
[Stenzel 2008] Stenzel, I.; Ischebeck, T.; Koenig, S.; Ho?ubowska, A.; Sporysz, M.; Hause, B.; Heilmann, I. The type B phosphatidylinositol-4-phosphate 5-kinase 3 is essential for root hair formation in Arabidopsis thaliana (2008), Plant Cell, 20, 124-141.
[Xia 2011] Xia, Y.; Irvine, R.F.; Giudici, M.L. Phosphatidylinositol 4-phosphate 5-kinase Igamma_v6, a new splice variant found in rodents and humans (2011), Biochem. Biophys. Res. Commun., 411, 416-420.
[Liu 2013] Liu, T.; Lee, S.Y. Phosphatidylinositol 4-phosphate 5-kinase alpha negatively regulates nerve growth factor-induced neurite outgrowth in PC12 cells (2013), Exp. Mol. Med., 45, e16.
[Wada 2015] Wada, Y.; Kusano, H.; Tsuge, T.; Aoyama, T. Phosphatidylinositol phosphate 5-kinase genes respond to phosphate deficiency for root hair elongation in Arabidopsis thaliana (2015), Plant J., 81, 426-437.
[Ugalde 2016] Ugalde, J.M.; Rodriguez-Furlan, C.; Rycke, R.D.; Norambuena, L.; Friml, J.; Leon, G.; Tejos, R. Phosphatidylinositol 4-phosphate 5-kinases 1 and 2 are involved in the regulation of vacuole morphology during Arabidopsis thaliana pollen development (2016), Plant Sci., 250, 10-19.
[Gerth 2017] Gerth, K.; Lin, F.; Daamen, F.; Menzel, W.; Heinrich, F.; Heilmann, M. Arabidopsis phosphatidylinositol 4-phosphate 5-kinase 2 contains a functional nuclear localization sequence and interacts with alpha-importins (2017), Plant J., 92, 862-878 .